HIBADH (Homo sapiens): relations recorded in Comparative Toxicogenomics Database
This database curates links between chemicals and genes. Its gene-to-gene pairs are inferred by rule, often only because both genes are linked to the same chemical, so the cited papers may not show a direct effect.

HIBADH has its expression controlled by FGF2 [PMID 37664457]; NOG [PMID 27188386].
HIBADH is affected by 17beta-hydroxy-17-methylestra-4,9,11-trien-3-one [PMID 17152098]; 2-methylcholine [PMID 21179406]; 4,4'-sulfonyldiphenol [PMID 34186270]; Arsenic Trioxide [PMID 22521957]; Bisphenol B [PMID 34186270]; acrolein [PMID 32699268]; all-trans-retinoic acid [PMID 33167477]; alpha-pinene [PMID 32699268]; aristolochic acid A [PMID 33212167]; benzo[a]pyrene [PMID 20106945, 27901495]; bisphenol A [PMID 31601247, 37567409]; bisphenol F [PMID 34186270]; cadmium dichloride [PMID 24527689]; copper(II) sulfate [PMID 19549813]; cyclosporin A [PMID 20106945]; dicrotophos [PMID 28302478]; diethylstilbestrol [PMID 36621641]; dorsomorphin [PMID 27188386]; doxorubicin [PMID 29803840]; entinostat [PMID 27188386]; formaldehyde [PMID 23649840]; fulvestrant [PMID 31601247]; ivermectin [PMID 32959892]; ketoconazole [PMID 36621641]; menadione [PMID 20044591].
HIBADH is affected by methyl methanesulfonate [PMID 23649840]; methylmercury chloride [PMID 23179753, 27188386]; nickel atom [PMID 25583101]; nitrogen dioxide [PMID 27448387]; ozone [PMID 32699268]; paracetamol [PMID 25704631]; perfluorooctanoic acid [PMID 26879310]; phenylmercury acetate [PMID 26272509, 27188386]; sunitinib [PMID 31533062]; thapsigargin [PMID 22378314]; urethane [PMID 28818685]; valproic acid [PMID 23179753, 25979313, 29154799]; volatile organic compound [PMID 32699268].